Candidate Homo sapiens genes, from OCR of the figure and alias matching: TTR, RBP4, STRA6

Caption: The schematic mechanism of L5 on STRA6 cascade suppression and kidney injury. L5-activated LOX1/JNK and p38MAPK pathway suppresses STRA6/CRBP1/retinol/RA/RARs/RXRs cascade and, thereafter, contributes to apoptosis and fibrosis of the kidney.
Paper: Electronegative low density lipoprotein induces renal apoptosis and fibrosis: STRA6 signaling involved. Chao-Hung Chen, et al. J Lipid Res. 2016 Aug;57(8):1435-1446. PMC4959859, F8
Pathway figure: Schematic mechanism of L5 on STRA6 cascade suppression and kidney injury
